Curated chemical-gene interactions, Comparative Toxicogenomics Database
Organism: Rattus norvegicus

The compound results in decreased activity of protein:
- Aldh1a1, Aldh1a7 (PMID 10998257)

The compound results in increased expression of protein:
- Bax (PMID 17977900)

The compound results in increased activity of protein:
- Casp3 (PMID 17977900)

The compound affects the expression of mRNA:
- Tp53 (PMID 10506531)

Interactions in context:
- the compound promotes the reaction [8-azidoadenosine 5'-triphosphate binds to ABCC6 protein] (PMID 12069597)
- the compound promotes the reaction [beryllium fluoride promotes the reaction [8-azidoadenosine 5'-triphosphate binds to ABCC6 protein]] (PMID 12069597)
- the compound inhibits the reaction [ALDH1A1 protein affects the oxidation of 9-cis-retinal] (PMID 17167544)
- the compound inhibits the reaction [ALDH1A1 protein affects the oxidation of Retinaldehyde] (PMID 17167544)
- [2-tert-butylhydroquinone promotes the reaction [[NFE2L2 protein binds to HMOX1 promoter] which results in increased expression of HMOX1 mRNA]] which results in decreased susceptibility to the compound (PMID 21107535, 21107535)

Compound: Magnesium Chloride (MeSH D015636)
